Activated Phosphatidylinositol 4,5-bisphosphate 3-kinase complex

Organism: Homo sapiens

Subunits:
Phosphatidylinositol-4,5-bisphosphate 3-kinase catalytic subunit gamma isoform (PIK3CG, UniProt P48736), EC 2.7.1.153; 2.7.11.1. 3-phosphorylates the cellular phosphoinositide PtdIns- 4,5-biphosphate (PtdIns(4,5)P2) to produce PtdIns-3, 4,5- triiphosphate (PtdIns(3,4,5)P3). Links G-protein coupled receptor activation to the secondary messenger PtdIns(3,4,5)P3 production
Phosphoinositide 3-kinase regulatory subunit 6 (PIK3R6, UniProt Q5UE93)
Insulin receptor substrate 1 (IRS1, UniProt P35568)
Insulin receptor substrate 2 (IRS2, UniProt Q9Y4H2)
GTPase HRas (HRAS, UniProt P01112)

Reactions catalysed:
PIP2(16:0/16:0) => PIP3(16:0/16:0)

Reactions it takes part in:
Phosphatidylinositol 4,5-bisphosphate 3-kinase complex + GTPase HRas with GTP => Activated Phosphatidylinositol 4,5-bisphosphate 3-kinase complex